Data on one enzyme class from the literature (BRENDA)
Reaction: an N,N-dimethyl-N'-phenylurea compound + 2 reduced ferredoxin [iron-sulfur] cluster + 2 H+ + O2 = an N-methyl-N'-phenylurea compound + formaldehyde + 2 oxidized ferredoxin [iron-sulfur] cluster + H2O
Substrates and products in Sphingobium sp. YBL2: chlorotoluron + 2 reduced ferredoxin [iron-sulfur] cluster + 2 H+ + O2 -> N-(3-chloro-4-methylphenyl)-N'-methylurea + formaldehyde + 2 oxidized ferredoxin [iron-sulfur] cluster + H2O (i.e. herbicide N'-(3-chloro-4-methylphenyl)-N,N-dimethylurea) [Gu 2013]; diuron + 2 reduced ferredoxin [iron-sulfur] cluster + 2 H+ + O2 -> N-(3,4-dichlorophenyl)-N'-methylurea + formaldehyde + 2 oxidized ferredoxin [iron-sulfur] cluster + H2O [Gu 2013]; fenuron + 2 reduced ferredoxin [iron-sulfur] cluster + 2 H+ + O2 -> N-methyl-N'-phenylurea + formaldehyde + 2 oxidized ferredoxin [iron-sulfur] cluster + H2O (i.e. herbicide N,N-dimethyl-N'-phenylurea) [Gu 2013]; fluometuron + 2 reduced ferredoxin [iron-sulfur] cluster + 2 H+ + O2 -> N-methyl-N'-[3-(trifluoromethyl)phenyl]urea + formaldehyde + 2 oxidized ferredoxin [iron-sulfur] cluster + H2O (i.e. herbicide N,N-dimethyl-N'-[3-(trifluoromethyl)phenyl]urea) [Gu 2013]; isoproturon + 2 reduced ferredoxin [iron-sulfur] cluster + 2 H+ + O2 -> N-methyl-N'-[4-(propan-2-yl)phenyl]urea + formaldehyde + 2 oxidized ferredoxin [iron-sulfur] cluster + H2O (i.e. herbicide N,N-dimethyl-N'-[4-(propan-2-yl)phenyl]urea) [Gu 2013]; metoxuron + 2 reduced ferredoxin [iron-sulfur] cluster + 2 H+ + O2 -> N'-(3-chloro-4-methoxyphenyl)-N-methylurea + formaldehyde + 2 oxidized ferredoxin [iron-sulfur] cluster + H2O (i.e. herbicide N'-(3-chloro-4-methoxyphenyl)-N,N-dimethylurea) [Gu 2013]; monuron + 2 reduced ferredoxin [iron-sulfur] cluster + 2 H+ + O2 -> N-(4-chlorophenyl)-N'-methylurea + formaldehyde + 2 oxidized ferredoxin [iron-sulfur] cluster + H2O (i.e. herbicide N'-(4-chlorophenyl)-N,N-dimethylurea) [Gu 2013]; Escherichia coli cell suspensions expressing PudmAB can convert all the N,N-dimethyl-substituted phenylurea herbicides tested to their mono-N-demethylated derivatives but show no detectable activity for N-methoxy-N-methyl-substituted ones [Gu 2013]
Cofactors in Sphingobium sp. YBL2: PdmAB has a low specificity for electron transport components and its optimal ferredoxin may be the [3Fe-4S] type [Gu 2013]
Function in Sphingobium sp. YBL2: physiological function (the pdmAB genes are responsible for the initial mono-N-demethylation of N,N-dimethyl-substituted phenylurea herbicides. PdmAB is the oxygenase component of a bacterial Rieske non-heme iron oxygenase system. A subunit PudmA disruption strain does not show the ability to degrade isoproturon and other N,N-dimethyl substituted phenylurea herbicides, but it can still degrade the known metabolites of isoproturon) [Gu 2013]
Cloning in Sphingobium sp. YBL2: expression in Escherichia coli [Gu 2013]
Application in Sphingobium sp. YBL2: synthesis (expression of PdmAB in Escherichia coli, Pseudomonas putida, and other sphingomonads results in a functional enzyme. Coexpression of a putative [3Fe-4S]-type ferredoxin from Sphingomonas sp. strain RW1 greatly enhances the catalytic activity of PdmAB in Escherichia coli) [Gu 2013]

Enzyme: EC 1.14.15.38: N,N-dimethyl phenylurea N-demethylase.
Class: Oxidoreductases > Acting on paired donors, with incorporation or reduction of molecular oxygen > With reduced iron-sulfur protein as one donor, and incorporation of one atom of oxygen into the other donor
Synonyms: pdmAB, PudmA, PudmB
Protein in Sphingobium sp. YBL2: pdmA (S5RR11), pdmB (S5SC42) (S5RR11 i.e. subunit PudmA, S5SC42 i.e. subunit PudmB) [Gu 2013]
Names used in Sphingobium sp. YBL2: PudmA [Gu 2013]; PudmB [Gu 2013]

References:
[Gu 2013] Gu, T.; Zhou, C.; Sorensen, S.R.; Zhang, J.; He, J.; Yu, P.; Yan, X.; Li, S. The novel bacterial N-demethylase PdmAB is responsible for the initial step of N,N-dimethyl-substituted phenylurea herbicide degradation (2013), Appl. Environ. Microbiol., 79, 7846-7856 .